Relations of Homo sapiens PGBD4 in Comparative Toxicogenomics Database, through Pathway Commons
This database curates links between chemicals and genes. Its gene-to-gene pairs are inferred by rule, often only because both genes are linked to the same chemical, so the cited papers may not show a direct effect.

PGBD4 has its expression controlled by NOG [PMID 27188386].
PGBD4 is affected by CGP 52608 [PMID 28238834]; Delta(9)-tetrahydrocannabinol [PMID 29691375]; all-trans-retinoic acid [PMID 33167477]; avobenzone [PMID 31016361]; copper(II) sulfate [PMID 19549813]; cyclosporin A [PMID 20106945]; dimethyl sulfoxide [PMID 24834073]; dorsomorphin [PMID 27188386]; sunitinib [PMID 31533062]; urethane [PMID 28818685]; valproic acid [PMID 26272509, 27188386].
PGBD4 is in a complex with RORA.